Organism: Homo sapiens

Complexes listed under this subunit:
[this subunit] x2 [PDB; PDB:7que, PDB:7quf]

Subunit: STK17A